iCBG21FR (BioModels MODEL2102050001): G cgb00564
Organism: Corynebacterium glutamicum ATCC 13032
14 reactions and 9 genes.

reaction | equation | compartment | EC | gene rule | PMID
1-hexadecanoyl-sn-glycerol 3-phosphate O-acyltransferase (n-C16:0) | Palmitoyl-ACP (n-C16:0ACP) + 1-hexadecanoyl-sn-glycerol 3-phosphate → Acyl carrier protein + 1,2-dihexadecanoyl-sn-glycerol 3-phosphate | cytosol | 2.3.1.51 | lcl_NC_006958_1_prot_WP_011014941_1_2077 | -
CDP-diacylglycerol synthetase (n-C16:0) | 1,2-dihexadecanoyl-sn-glycerol 3-phosphate + H+ + CTP → Diphosphate + CDP-1,2-dihexadecanoylglycerol | cytosol | 2.7.7.41 | lcl_NC_006958_1_prot_WP_003857552_1_1919 or lcl_NC_006958_1_prot_WP_011014801_1_1881 | -
CDPPT160 | CDP-1,2-dihexadecanoylglycerol + Myo-Inositol → H+ + CMP + Phosphatidyl 1D myo inositol | cytosol | - | lcl_NC_006958_1_prot_WP_003859882_1_1621 | -
Phosphatidylglycerol synthase (n-C16:0) | CDP-1,2-dihexadecanoylglycerol + Glycerol 3-phosphate → CMP + Phosphatidylglycerophosphate (dihexadecanoyl, n-C16:0) + H+ | cytosol | 2.7.8.5 | lcl_NC_006958_1_prot_WP_003861660_1_1863 | -
Cardiolipin synthase (periplasmic, n-C12:0) | 2 Phosphatidylglycerol (didodecanoyl, n-C12:0) ⇌ Glycerol + Cardiolipin (tetradodecanoyl, n-C12:0) | periplasm | - | lcl_NC_006958_1_prot_WP_003853689_1_2617 | -
Cardiolipin synthase (periplasmic, n-C14:0) | 2 Phosphatidylglycerol (ditetradecanoyl, n-C14:0) ⇌ Glycerol + Cardiolipin (tetratetradecanoyl, n-C14:0) | periplasm | - | lcl_NC_006958_1_prot_WP_003853689_1_2617 | -
Cardiolipin synthase (periplasmic, n-C16:0) | 2 Phosphatidylglycerol (dihexadecanoyl, n-C16:0) ⇌ Glycerol + Cardiolipin (tetrahexadecanoyl, n-C16:0) | periplasm | - | lcl_NC_006958_1_prot_WP_003853689_1_2617 | -
Cardiolipin synthase (periplasmic, n-C16:1) | 2 Phosphatidylglycerol (dihexadec-9-enoyl, n-C16:1) ⇌ Cardiolipin (tetrahexadec-9-enoyl, n-C16:1) + Glycerol | periplasm | - | lcl_NC_006958_1_prot_WP_003853689_1_2617 | -
Cardiolipin synthase (periplasmic, n-C18:0) | 2 Phosphatidylglycerol (dioctadecanoyl, n-C18:0) ⇌ Cardiolipin (tetraoctadecanoyl, n-C18:0) + Glycerol | periplasm | - | lcl_NC_006958_1_prot_WP_003853689_1_2617 | -
Cardiolipin synthase (periplasmic, n-C18:1) | 2 Phosphatidylglycerol (dioctadec-11-enoyl, n-C18:1) ⇌ Cardiolipin (tetraoctadec-11-enoyl, n-C18:1) + Glycerol | periplasm | - | lcl_NC_006958_1_prot_WP_003853689_1_2617 | -
CDP-diacylglycerol synthetase (C16:0, C19:0) | 1,2-sn-glycerol 3-phosphate + H+ + CTP → Cdp diacylglycerol (C16:0, C19:0) + Diphosphate | cytosol | - | lcl_NC_006958_1_prot_WP_003857552_1_1919 | -
DASYN190190 | H+ + 1,2-sn-glycerol 3-phosphate + CTP → Cdp diacylglycerol (C19:0, C19:0) + Diphosphate | cytosol | - | lcl_NC_006958_1_prot_WP_003857552_1_1919 | -
Glycerophosphodiester phosphodiesterase (Glycerophosphoethanolamine) | H2O + Sn-Glycero-3-phosphoethanolamine → Glycerol 3-phosphate + H+ + Ethanolamine | cytosol | 3.1.4.46, 3.1.4.2 | lcl_NC_006958_1_prot_WP_011014328_1_1348 or lcl_NC_006958_1_prot_WP_011266031_1_2777 | -
Glycerol-3-phosphate dehydrogenase (NAD) | NAD+ + Glycerol 3-phosphate ⇌ NADH + H+ + Dihydroxyacetone phosphate | cytosol | 1.1.1.8, 1.1.1.94 | lcl_NC_006958_1_prot_WP_003858849_1_1277 | -